MNXR145303: Inosine hydrolase

Reaction: inosine + H2O = D-ribose + hypoxanthine
Mass and charge balanced.
Compounds:
- inosine (MNXM1103335; chebi:17596), C10H12N4O5, charge 0, SMILES OC[C@H]1O[C@@H](N2C=NC3=C2N=CN=C3O)[C@H](O)[C@@H]1O
- H2O (WATER; mnx:WATER), H2O, charge 0, SMILES [H]O[H]
- D-ribose (MNXM1108051; chebi:47013), C5H10O5, charge 0, SMILES OC[C@H]1OC(O)[C@H](O)[C@@H]1O
- hypoxanthine (MNXM732487; chebi:17368), C5H4N4O, charge 0, SMILES O=C1NC=NC2=C1NC=N2
EC numbers: 3.2.2.1 (purine nucleosidase); 3.2.2.2 (inosine nucleosidase); 3.2.2.8 (ribosylpyrimidine nucleosidase)

The same reaction in each source database:
- BiGG INSH (Inosine hydrolase): Hypoxanthine + D-Ribose = H2O H2O + Inosine
- KEGG R01770 (inosine ribohydrolase): Inosine + H2O <=> Hypoxanthine + D-Ribose
- MetaCyc INOSINE-NUCLEOSIDASE-RXN: inosine + H2O => D-ribofuranose + hypoxanthine
- Rhea 16657: inosine + H2O = hypoxanthine + D-ribose
- ModelSEED rxn01299 (Inosine ribohydrolase; Inosine hydrolase; R01770): H2O + Inosine = D-Ribose + HYXN
- VMH INSH: Water + Inosine => Hypoxanthine + D-ribose
